Candidate Homo sapiens genes, from OCR of the figure and alias matching: PCK2, PRKAA1, SLC27A2, ACLY, HMGCR, G6PC1, G6PC2, G6PC3, MAPK1, MAPK3, MAPK11, MAPK12, MAPK13, MAPK14, MAPK8, MAPK9, MAPK10, PRKAA2, PRKAB1, PRKAB2, PRKAG1, PRKAG2, PRKAG3, HMGA1, ACACA, BMS1, ACACB, COG2

Caption: Mechanisms of action of bempedoic acid. In the cytoplasm of hepatocytes, ACSVL1 converts bempedoic acid to bempedoyl-CoA that directly inhibits ACLY. This is a key enzyme responsible for generating acetyl-CoA and oxaloacetate from citric acid deriving from mitochondrial TCA cycle. Reduction of acetyl-CoA and oxaloacetate levels affects fatty acid and cholesterol synthesis as well as gluconeogenesis. In addition, bempedoic free acid activates the AMPK pathway, which downregulates key rate-limiting enzymes of lipid synthesis (ACC and HMGR) and glucose production (PEPCK and G6Pase). In the liver, the combination of ACLY inhibition and AMPK activation by bempedoic acid decreases cholesterol, FFA and glucose synthesis both by reducing precursor substrates and by downregulating key enzyme activities. Through this mechanism, bempedoic acid may improve dyslipidemia, hepatic steatosis, and diabetes. In skeletal muscle, bempedoic acid cannot be activated to bempedoyl-CoA because ACSVL1 is completely absent in this tissue. Thus, this drug does not promote myotoxicity associated with cholesterol synthesis inhibition, as statins can. In the immune cells and in other tissues, AMPK activation by bempedoic acid downregulates MAPK pro-inflammatory pathways leading to decreased cytokine, chemokine, and adhesion molecule synthesis. Through this mechanism, bempedoic acid decreases inflammation, hsCRP levels and may contribute to atherosclerosis and NASH prevention. Red T indicate inhibition; green arrow indicates activation; blue arrows indicate clinical targets. α-KG, α-ketoglutarate; ACLY, ATP-citrate lyase; ACSVL1, very long-chain acyl-CoA synthetase-1; AMPK, AMP-activated protein kinase; ACC, acetyl-CoA carboxylase; HMGCoA, 3-hydroxy-3-methylglutaryl coenzyme A; HMGR, 3-hydroxy-3-methylglutaryl-CoA reductase; G6Pase, glucose-6-phosphatase; PEPCK, phosphoenolpyruvate carboxykinase; TCA, tricarboxylic acid; FFA, free fatty acids; NAFLD, non-alcoholic fatty liver disease; NASH, non-alcoholic steatohepatitis; MAPK, mitogen-activated protein kinase; hsCRP, high-sensitivity C-reactive protein. Figure was created with BioRender.com.
Paper: Mechanism of action and therapeutic use of bempedoic acid in atherosclerosis and metabolic syndrome. Gianni Biolo, et al. Front Cardiovasc Med. 2022;9:1028355. PMC9650075, F1
Pathway figure: Action and therapeutic use of bempedoic acid in atherosclerosis and metabolic syndrome
